Thiram (part 1 of 2)
Homo sapiens, Comparative Toxicogenomics Database, MeSH D013893

Thiram results in decreased expression of mRNA:
- A4GALT, AAAS, AAMP, AASDHPPT, ABCA7, ABCC3, ABCD3, ABCE1, ABCF2, ABHD10, ABHD13, ABHD14B, ABHD17C, ABI2, ABLIM1, ABLIM2, ABTB1, ACAA1, ACACA, ACAD8, ACAD9, ACAT1, ACAT2, ACBD4, ACBD6, ACCS, ACKR1, ACLY, ACO1, ACO2, ACOT1, ACOT11, ACOT2, ACOX2, ACP2, ACP6, ACSF2, ACSL1, ACSS2, ACTR2, ACTR3B, ACTR5, ADAM10, ADAM9, ADAT2, ADCY3, ADD2, ADD3, ADGRA3, ADGRG1, ADGRL3, ADI1, ADISSP, ADNP, ADORA2B, ADPGK, ADSS2, AFG3L2, AGBL5, AGFG2, AGGF1, AGK, AGO1, AGPAT1, AGPAT3, AHCY, AIF1L, AIFM1, AIG1, AIMP2, AK1, AK2, AK4, AKAP1, AKIP1, AKR1C2, AKR7A2, AKT1, ALDH18A1, ALDH1B1, ALDH3A1, ALDH3A2, ALDH3B1, ALDH7A1, ALG1, ALG12, ALG14, ALG3, ALG6, ALG8, ALKBH2, ALKBH4, ALOX15B, ALYREF, AMPD2, AMZ2, ANAPC5, ANGEL1, ANGPT1, ANGPTL4, ANKEF1, ANKRD2, ANKRD40, ANKS1B, ANKZF1, ANP32A, ANP32E, ANPEP, ANTKMT, ANTXR1, AOPEP, AP1M2, AP1S1, AP2M1, AP2S1, AP3S1, AP4M1, AP5M1, AP5S1, APEH, APEX1, APEX2, APH1A, APMAP, APOL1, APRT, ARAF, AREG, ARF3, ARF5, ARFRP1, ARHGEF39, ARL16, ARL2, ARL4A, ARL4D, ARL6IP5, ARMC10, ARMC6, ARMC7, ARNT2, ARPIN, ARRB2, ARRDC1, ARSB, ARSK, ASAH1, ASAP3, ASB13, ASF1B (PMID 38568856)
- ASMTL, ASPM, ASS1, ASS1P1, ASTN2, ATF1, ATF6B, ATG10, ATIC, ATOH8, ATP13A1, ATP1A1, ATP5F1A, ATP5F1B, ATP5F1C, ATP5F1D, ATP5IF1, ATP5MC1, ATP5MC3, ATP5MF, ATP5PB, ATP5PF, ATP5PO, MT-ATP6, ATP6V0E2, ATP6V0E2-AS1, MT-ATP8, ATP8B3, ATPAF1, ATPSCKMT, ATR, ATRAID, ATRIP, AUH, AURKA, AURKB, AVPI1, B3GAT3, B3GNT3, B3GNT4, B3GNT9, B4GALT1, B4GALT2, B4GALT5, B4GALT7, B4GAT1, B9D1, BABAM1, BACE1, BACE1-AS, BCAR3, BCAT2, BCKDHB, BCL11A, BCL2L13, BCL3, BCL7A, BCL7C, BCS1L, BDH1, BEND3P1, BEX3, BICC1, BID, BIRC3, BIRC5, BISPR, BIVM, BLCAP, BLOC1S3, BLOC1S4, BMP8B, BMS1P1, BOLA1, BRAT1, BRCC3, BRD3OS, BRICD5, BTBD2, BTBD6, BTD, BTF3L4, BUB1, BUB1B, C10orf95-AS1, CSTPP1, C11orf71, C11orf86, MYG1, C14orf119, MTNAP1, C19orf12, C19orf48P, C1GALT1C1, C1orf174, C1orf21, C1orf216, C1orf53, C1orf74, C1QBP, C1QTNF1, C1R, C1RL, C1S, C20orf96, C21orf58, C22orf39, C2CD5, C3, NICOL1, C5, C5orf15, C5orf24, C6orf120, C6orf62, C8orf33, C8orf58, CA12, CA9, CAAP1, CACNA2D3, CAD, CADM3, CALM3, CAMKK1, CAMKK2, CAND1, CARF, CARM1, CARMIL1, CASC19, CASD1, CASP1, CASP2, CAT, CAV1, CAVIN2, CAVIN3, CBLC, CBR4, CBX1, CBX5, CBX6, CBX7, CBX8, CC2D2A, CCAR1, CCDC102B, CCDC120, CCDC25 (PMID 38568856)
- CCDC33, CCDC51, CCDC57, CCDC69, CCDC71, CCDC71L, CCDC86, CCM2, CCNA2, CCNB1, CCNB2, CCNF, CCNG1, CCNL2, CCNO, CCT3, CCT5, CD14, CD320, CD46, CD47, CD70, CD9, CD99L2, CDC123, CDC20, CDC25B, CDC42SE2, CDC7, CDCA3, CDCA4, CDCA7, CDCA8, CDH3, CDK1, CDK18, CDK4, CDK5, CDK5RAP3, CDK9, CDKN1B, XTBD1, CDKN2C, CDKN3, CDPF1, CEBPD, CENATAC-DT, CENPA, CENPB, CENPBD1P, CENPF, CENPM, CENPX, CEP43, CERS2, CFAP298, CFAP44, CFAP97, CFB, CFDP1, CFH, CHCHD10, CHCHD4, CHID1, CHLSN, CHP1, CHPT1, CHRNG, CHROMR, CHST12, CHST14, CIAO1, CIAO3, CIAPIN1, CIB1, CINP, CIPC, CISD3, CIT, CKAP2, CKB, CLBA1, CLCN3, CLCN3P1, CLDN7, CLMP, CLNS1A, CLPTM1, CLUHP3, CMBL, CMTM1, CMTM7, CMTR1, CNDP2, CNIH4, CNOT8, CNOT9, CNP, CNTNAP1, COA3, COA4, COA5, COA7, COASY, COBL, COG4, COG8, COLGALT1, COMMD5, COMTD1, COPG2, COPS6, COQ2, COQ3, COQ4, COQ5, COQ8A, COQ8B, COQ9, CORO2A, COX11, COX15, MT-CO2, MT-CO3, CPNE1, CPNE2, CPSF2, CPSF3, CPT2, CPTP, CPVL, CRADD, CRAT, CREG1, CRELD2, CRMP1, CRTAP, CSE1L, CSF1, CSF3, CSNK1G2, CST3, CSTF1, CSTF2T, CSTF3, CTBP1-DT, CTDSP1, CTDSPL, CTSA, CTSC (PMID 38568856)
- CTSD, CTSF, CTSH, CTSZ, CTU2, CUEDC2, CUL2, CUL4B, CUTALP, CUTC, CXADR, CXCL1, CXCL2, CYB561, CYB561A3, CYB5A, CYB5D1, CYB5D2, CYB5R3, CYBC1, CYBRD1, CYC1, CYFIP2, CYP1A1, CYP1B1, CYP1B1-AS1, CYP27B1, CYP2U1, CYP4B1, CYP4X1, CYREN, MT-CYB, DAG1, DALRD3, DANCR, DARS1, DBNDD1, DBP, DBT, DCAF4, DCAF6, DCAF8, DCAKD, DCN, DCPS, DCTPP1, DCXR, DDB1, DDB2, DDIT4, DDOST, DDR1, DDX20, DDX23, DDX28, DDX51, DDX56, DEAF1, DECR2, DEDD, DEGS1, DENND10, DENND2D, DENND6A, DEPDC1, DFFB, DGAT2, DGCR2, DGCR6L, DGCR8, DGLUCY, DHCR24, DHCR7, DHFR, DHODH, DHRS3, DHRS4-AS1, DHRS4L2, DHTKD1, DHX15, DHX9, DIS3L, DKC1, DKK1, DLAT, DLEU1, DLG3, DLG5, DLGAP1-AS1, DLGAP5, DLK2, DLX4, DMAC1, DNAAF2, DNAAF5, DNAJA3, DNAJB12, DNAJC11, DNAJC16, DNAJC17, DNAJC18, DNAJC19, DNAJC30, DNAJC4, DNAJC5, DNAJC9, DNASE2, DNER, DNM3, DNPH1, DOLK, DPAGT1, DPH1, DPH2, DPH5, DPYD, DPYSL2, DRC4, DRG1, DSE, DSG2, DSG3, DSN1, DTD1, DTD2, DTYMK, DUS1L, DUS2, DUSP1, DUSP18, DUSP23, DUSP28, DUT, DUXAP8, DXO, DYNLT1, DZIP3, E2F2, E2F4, EARS2, EBLN2, EBP, EBPL, ECH1, ECHDC1, ECHDC3, ECHS1, ECI1, ECI2, ECT2 (PMID 38568856)
- EDEM2, EDN2, EEF1AKMT3, METTL13, EEF2K, EEF2KMT, EFEMP1, EFNA1, EFNA4, EFNA5, EFTUD2, EGFLAM, EHF, EHHADH, EI24, EID1, EID2, EIF2AK1, EIF2B4, EIF2B5, EIF3B, EIF4B, EIF4E2, EIF4EBP3, EIF5A, EIF6, EIPR1, ELAC1, ELAVL1, ELMO3, ELOA, ELOB, ELOVL1, ELOVL3, ELOVL6, ELP1, EMC1, EMC8, EMC9, EMSLR, ENG, ENO1, ENOSF1, ENSA, ENTPD2, ENTPD6, ENTR1, EOGT, EPCAM, EPHB4, EPHX2, EPHX4, EPOP, ERCC4, ERG28, ERGIC1, ERH, ERI3, ERLIN1, ERP29, ERVMER34-1, ESPL1, ESRP2, ESYT1, ETAA1, ETFB, ETFDH, ETNK2, ETV1, ETV4, EVA1C, EVI2B, EXD2, EXO1, EXOC3-AS1, EXOC4, EXOSC2, EXOSC3, EXOSC4, EXOSC5, EXOSC7, F11R, F2R, F2RL1, F8, FADD, FAHD1, FAHD2B, FAM111A, FAM114A2, FAM117B, TIMCC, FAM13A, FAM162A, FAM174C, ENTREP3, FAM201A, FAM20C, MIMS2, FAM216A, FAM229B, FAM234A, FAM78B, FAM86DP, FAM95C, FANCF, FANCL, FARSA, FARSB, FASTK, FAXC, FBN2, FBXL6, FBXO21, FBXO44, FBXO9, FBXW9, FDPS, FDXACB1, FEN1, FGD5-AS1, FGFBP1, FGFR2, FIBIN, FIBP, FIS1, FITM2, FJX1, FKBP10, FKBP3, FKBP5, FKBP9, FLAD1, FLOT2, FLVCR2, FLYWCH2, FNDC10, FOXD2, FOXM1, FOXN3-AS1, FOXO1, FOXRED1, FOXRED2, FPGS, FPGT, FPR1, FRMD6-AS1, FSAF1, FSTL1, FTH1 (PMID 38568856)
- FTO, FUCA1, FUZ, FZD2, FZD3, FZD6, G3BP1, G6PC3, G6PD, GABPB1-AS1, GABRA2, GADD45GIP1, GALE, GALK1, GALNT15, GALNT3, GALT, GAMT, GANAB, GANC, GAPDH, GART, GAS1, GATB, GCAT, GCLC, GCNT1, GCSH, GDE1, GDPGP1, GEMIN4, GEMIN5, GEMIN6, GET1, GFM1, GGA2, GGT5, GHR, GID4, GINM1, GINS1, GINS2, GJB3, GJB5, GJC1, GK5, GLB1L2, GLCE, GLE1, GLG1, GLOD4, GLT8D1, GLUD1, GM2A, GMCL1, GMNN, GMPR2, GNAI1, GNB1L, GNPAT, GNRHR2, GNS, GOLM1, GPAA1, GPD1L, GPER1, GPI, GPR137, GPR141, GPR155, GPR161, GPR27, GPR39, GPRC5C, GPSM2, GPX1, GRHL3, GRHPR, GRINA, GRWD1, GSDMD, GSEC, GSTA4, GSTK1, GTF2E1, GTF2I, GTF3A, GTF3C2, GTF3C6, GTPBP3, GTSE1, GUF1, GXYLT2, GYS1, H1-0, H1-10-AS1, H2AX, H3-7, H4C3, H6PD, HACD2, HADH, HAGHL, HARBI1, HARS2, HAUS4, HCFC1R1, HCG11, HDAC1, HDAC3, HDGF, HDHD2, HDHD3, HDHD5, HEATR1, HELLPAR, HELLS, HEMK2, HGH1, HGSNAT, HIBADH, HIF1A, HIGD1A, HILPDA, HINT2, HLA-A, HMBS, HMG20A, HMGB1, HMGB3, HMGCR, HMGN1, HMGN2, HMGN2P3, HMGN3, HMGN5, HMOX2, HNRNPA1, HNRNPA2B1, HNRNPF, HNRNPH2, HNRNPH3, HNRNPK, HNRNPM, HNRNPR, HNRNPUL1, HOXA2, HOXA3, HOXA4, HOXA5 (PMID 38568856)
- HOXA-AS2, HOXB3, HPCAL1, HPDL, HPGD, HPS6, HRAS, HRK, HS6ST2, HSBP1L1, HSD11B1L, HSD17B1, HSD17B4, HSD17B7, HSD17B8, HTRA1, HYAL2, HYAL3, HYLS1, IARS1, IARS2, ICAM1, ICE2, ICMT, ID1, ID3, IDH1, IDH2, IDH3A, IER3, IER3IP1, IFI16, IFI44L, IFIT5, IFITM1, IFITM2, IFITM3, IFNGR1, IFNGR2, IFRD2, IFT122, IFT22, IFT27, IFT57, IFT70B, IFT80, IGFBP4, IGIP, IGSF8, IKBKE, IL33R, IL20RA, IL20RB, IL22RA1, IL27RA, IL4R, IL6, ILF3, ILF3-DT, IMMT, IMP3, IMP4, IMPA2, IMPACT, ING5, INTS10, INTS13, INTS3, INTS5, INTS8, INTS9, IPO9, KLHL27, IQCH-AS1, IRAK1BP1, IRF2, IRX2-DT, IRX3, ISCA2, ISG20L2, ISOC2, ITGA1, ITGB1, ITGB4, ITGB5, ITGB8, ITM2B, IVD, JADE1, JADE2, JAGN1, JMJD4, JMJD8, JPT2, JRK, JTB, KANK1, KAT14, KAT2A, KATNB1, KBTBD6, KCNE1, KCNIP3, KCNJ13, KCNN4, KCTD2, KCTD20, KCTD3, KCTD4, KDF1, KDM1A, KDM4A, KHDC1, KHK, KIAA0319L, KIAA1191, KIAA2013, KICS2, KIF11, KIF15, KIF18A, KIF18B, KIF20A, KIF22, KIF2C, KIFBP, KIFC1, KIRREL3, KLF9, KLHDC3, KLHDC4, KLHL13, KMT5C, KNOP1, KNSTRN, KPNA2, KRIT1, KRT15, KRT18, KRT5, KRT7-AS, KRT80, KRT81, KRT8P33, KRTCAP2, KYAT3, KYNU, L2HGDH, L3HYPDH, LAGE3 (PMID 38568856)
- LAMA5, LAMB1, LAMP3, LAMTOR1, LAMTOR2, LAMTOR4, LANCL1, LAPTM4B, LAPTM5, LARGE2, LARS2, LAS1L, LBR, LCLAT1, LCMT2, LDHA, LDHB, LDLRAD3, LETM1, LFNG, LGALS3BP, LGALSL, LIAT1, LINC00467, LINC00665, LINC00847, LINC01089, LINC01355, LINC01515, LINC01843, LINC02015, LINC02210, LINC02289, LINC02482, LINC02595, LIPA, LIPH, LIX1L, LMAN2L, LMNB1, LOX, LOXL3, LPAR1, LPCAT1, LPCAT4, LPIN1, LPIN3, LPP-AS2, LRCH3, LRG1, LRIG3, LRP5, LRPPRC, LRRC20, LRRC27, LRRC28, LRRC41, LRRC8D, LSM10, LSM2, LSS, LTA4H, LTAP1, LTBP1, LTBR, LURAP1, LXN, LY6E, LY6K, LYPD3, LYPLA1, LYPLA2, LYRM2, MACROH2A2, MAD2L1, MAGEF1, MAGOHB, MAL2, MAMDC4, MAN1B1, MANEAL, MANSC1, MAOA, MAP2K5, MAP2K6, MAP3K5, MAP3K6, MAPK14, MAPKAP1, MARCHF9, MARCKS, MARS2, MARVELD1, MAT2A, MAT2B, MBLAC2, MBOAT7, MBTPS1, MBTPS2, MCAM, MCAT, MCCC1, MCCC2, MCM2, MCM3, MCM3AP-AS1, MCM4, MCM5, MCM6, MCM7, MCRIP2, MCTP2, MCUB, MDH1, MDH2, MECOM, MECR, MED11, MED18, MED20, MED24, MEFV, MEN1, MESD, MEST, METRN, METTL17, METTL23, METTL26, METTL5, TMT1A, METTL8, MFF-DT, MFSD2A, MGAT4B, MGME1, MGST2, MHENCR, MICOS13, MID1IP1, MIDEAS, MIEF1, MILIP, MINDY1, MINPP1, MIPEP, MIR17HG, MIR1915HG, MIR205HG, MIR210HG (PMID 38568856)
- MIR34AHG, MIRLET7BHG, MKS1, MLEC, MLLT6, MLST8, MMAB, MMD, MMP11, MMP17, MMP24OS, MMP28, MMS19, MOAP1, MOB1A, MOB3A, MOB4, MOCS3, MOGS, MOSPD3, MOV10, MPG, MPI, MPL, MPST, MPV17, MPV17L2, MPZL1, MPZL2, MRFAP1, MRFAP1L1, MRGBP, MRI1, MRM1, MRPL12, MRPL14, MRPL15, MRPL16, MRPL17, MRPL20, MRPL21, MRPL24, MRPL28, MRPL3, MRPL30, MRPL34, MRPL35, MRPL36, MRPL4, MRPL40, MRPL41, MRPL43, MRPL49, MRPL50, MRPL51, MRPL55, MRPL57, MRPS12, MRPS14, MRPS16, MRPS17, MRPS18A, MRPS18B, MRPS2, MRPS25, MRPS26, MRPS27, MRPS34, MRPS7, MRS2, MRTO4, MSH2, MSH5, MSH6, MSI2, MSRB1, MST1P2, MTARC1, MTATP6P1, MTCH2, MT-CO1, MTCO1P12, MTCO2P12, MTCO3P12, MTFMT, MTFR1L, MTHFD1, MTLN, MTMR4, MTUS1, MUC1, MVB12A, MVK, MXD3, MXD4, MYC, MYCBP, MYD88, MYO1B, MYO5C, MZT2B, NAA10, NAA38, NAA40, NABP1, NABP2, NADK, NAGLU, NAMPT, NAPRT, NAT10, NAT14, NAXE, NBR1, NCAPD2, NCAPD3, NCAPG2, NCAPH, NCBP2AS2, NCDN, NCKIPSD, NUCLEOLIN, NCOA7, NCSTN, MT-ND3, MT-ND4, MT-ND5, MT-ND6, NDC1, NDC80, NDUFA10, NDUFA11, NDUFA3, NDUFA5, NDUFA8, NDUFAF3, NDUFB1, NDUFB10, NDUFB5, NDUFS1, NDUFS2, NDUFS3, NDUFS5, NDUFS7, NDUFS8, NDUFV1, NDUFV3, NEIL2, NEK6, NELFCD (PMID 38568856)
- NF2, NFE2, NFIA, NFIB, NFIL3, NFKBIA, NFS1, NHP2, NHP2P1, NIF3L1, NINJ1, NIPSNAP1, NIPSNAP2, NIPSNAP3A, NLE1, NLGN4X, NLRX1, NME1, NME3, NMRAL1, NMU, NNMT, NNT, NOB1, NOL11, NOL9, NOLC1, NOMO1, NONO, NOP14, NOP16, NOXA1, NPAT, NPM3, NPR3, NPRL2, NPRL3, NPTN, NR1H3, NR2F6, NRAV, NRM, NRSN2, NSDHL, NSL1, NSMCE1, NSUN5P2, NT5C3B, NT5DC2, NTHL1, NTPCR, NUB1, NUBP2, NUCKS1, NUDCD2, NUDCD3, NUDT12, NUDT13, NUDT16, NUDT19, NUDT22, NUDT6, NUDT8, NUP133, NUP160, NUP210, NUP43, NUP62, NUP62CL, NUP88, NXNL2, OAS1, OCEL1, OIP5, OMA1, OPN3, ORAI1, ORAI2, ORAI3, ORC2, OSBPL5, OSCP1, OSGEPL1, OSMR, OTUD6B-AS1, OXA1L, OXLD1, OXSM, P3H1, P3H2, P3H4, P4HA1, P4HTM, PA2G4, PACSIN3, PAFAH1B2, PAFAH1B3, PAFAH2, PAGR1, PAICS, PAM, PAN2, PAQR4, PAQR8, PARK7, PARN, PARP1, PARP3, PARP4, PARP9, PARPBP, PARS2, PAXIP1-DT, PAXX, PBK, PC, PCBD1, PCBD2, PCCA-DT, PCDHGB5, PCIF1, PCMTD2, PCSK1N, PCTP, PCYOX1, PCYOX1L, PDCD2L, PDCD4, PDCD7, PDE10A, PDE12, PDGFRL, PDHA1, PDHB, PDIA4, PDIA5, PDK3, PDK4, PDPN, PDSS1, PDXP, PDZD2, PDZK1IP1, PEBP1, PECR, PEF1, PEX1, PEX11A, PEX11B, PEX12 (PMID 38568856)
- PEX19, PEX2, PEX5, PEX7, PFDN6, PFKM, PGAM1, PGAM1P8, PGAM5, PGAP2, PGAP4, PGK1, PGM1, PGM2, PGP, PGS1, PHB1, PHB2, PHC2, PHF19, PHF23, PHLDB2, PI4K2B, PID1, PIF1, PIGF, PIGM, PIGN, PIGO, PIGP, PIGQ, PIGS, PIGU, PIGW, PIGX, PIH1D1, PIK3R1, PIK3R4, PIM3, PIN1, PIP4K2B, PKD2, PKM, PKP2, PLA2G12A, PLA2G4A, PLAC8, PLAT, PLD2, PLEKHA2, PLEKHA6, PLEKHJ1, PLIN3, PLK1, PLLP, PLOD1, PLPP2, PLS1, PLXNB1, PM20D2, PMS1, PMS2, PNKD, PNPLA4, PNPO, PNPT1, PNRC1, POC1A, PODXL2, POFUT1, POFUT3, POGLUT1, POGLUT3, POLA2, POLD2, POLD3, POLDIP2, POLL, POLR1A, POLR1B, POLR1C, POLR2E, POLR2H, POLR2I, POLR2L, POLR3GL, POLR3H, POMGNT1, POMGNT2, PON2, POP1, PPA1, PPA2, PPARGC1B, PPIA, PPIAP22, PPIC, PPIF, PPIL1, PPIL2, PPL, PPOX, PPP1CA, PPP1R14B, PPP1R35, PPP1R3D, PPP1R9A, PPP2R1B, PPP2R5C, PPP3CB-AS1, PPP5C, PPT1, PRCP, PRDM5, PRDX2, PRDX3, PRDX4, PRDX6, PRELID1, PREP, PRICKLE1, PRKAG2, PRKAG2-AS1, PRKAR1B, PRKDC, PRKX, PRMT1, PRMT3, PRMT5, PRMT7, PROS1, PRPF4, PRPF8, PRPS2, PRR13, PRR15, PRR15L, PRR19, PRR3, PRR7, PRRG2, PRUNE1, PRXL2A, PRXL2B, PSCA, PSEN2, PSIP1, PSMA4, PSMB5, PSMB8 (PMID 38568856)
- PSMC3, PSME1, PSME2, PSME3, PSMF1, PSMG1, PSMG3, PSPH, PSRC1, PTCD2, PTCD3, PTCHD4, PTDSS1, PTDSS2, PTGES, PTGES2, PTGFR, PTGFRN, PTK7, PTMA, PTOV1, PTPA, PTPMT1, PTPN3, PTPN4, PTPRA, PTPRG, PTPRU, PTTG1IP, PUDP, PUS7, PUSL1, PWP2, PXMP4, PXYLP1, PYCR3, PYGL, PYGO2, PYM1, PYURF, QARS1, QDPR, QRFPR, QRSL1, QTGAL, QTRT2, RAB17, RAB1B, RAB25, RAB26, RAB29, RAB34, RAB36, RAB3D, RAB7B, RACGAP1, RAD50, RAD51C, RANBP1, RANBP6, RARG, RARRES1, RAVER2, RBBP4, RBBP7, RBBP9, RBFA, RBM12, RBM12B, RBM15B, RBM47, RBMS3, RBMX, RCC1L, RCC2, RCCD1, RCN1, RCN2, RDH11, RDH16, RECQL5, REEP4, REEP5, RERG, RETREG3, RETSAT, REXO4, RFC2, RFC5, RFT1, RFX3, RFX5, RFXANK, RGS19, RHBDD2, RHNO1, RHOT2, RHOV, RHPN1, RIDA, RIN2, RIOX1, RIOX2, RIPK4, RIPOR2, RITA1, RMI2, RNA5SP18, RNA5SP334, RNASEH1, RNF130, RNF135, RNF145, RNF187, RNF207, RNF213, RNF25, RNF26, RNF5, RNFT2, ROS1, RPA1, RPAP2, RPGRIP1L, RPL17, RPL23AP82, RPL36A, RPL7L1, RPP25L, RPP38, RPS6KA1, RPS6KA2, RPS6KB1, RPUSD1, RPUSD2, RPUSD3, RRAGA, RRAS, RRM2, RRP15, RRP36, RRP9, RRS1, RSAD1, RSKR, RTF1, RTKN, RTL10, RTL8A, RTL8B (PMID 38568856)
- RTL8C, RTN1, RTN4IP1, RUSC1-AS1, RUVBL1, RUVBL2, RXYLT1, RYK, S100A13, S100A3, S100A4, S100A8, S100A9, SAA1, SAA2, SAC3D1, SAMHD1, SAMM50, SAP30, SAXO2, SCAND2P, SCAP, SCARB1, SCD, SCD5, SCNN1A, SCNN1B, SCNN1G, SCO1, SCPEP1, SCRN2, SCRN3, SDC1, SDHA, SDHAF1, SDHAF3, SDHC, SDHD, SECTM1, SELENBP1, SELENON, SELENOP, SEMA4B, SEMA4G, SEPHS2, SEPSECS, SEPTIN1, SEPTIN2, SEPTIN4, SEPTIN8, SERBP1, SERPINA1, SERPINA3, SERPINA5, SERPINB3, SERPINB6, SESN1, SET, SETD6, SETMAR, SF3B3, SFRP1, SFXN1, SFXN2, SFXN3, SFXN4, SGF29, SGK3, SGPP1, SGPP2, SGSH, SH2B2, SH3RF2, SHC1, SHC3, SHFL, SHISA5, SHLD2, SHMT1, SHROOM2, SIAE, SIGMAR1, SIL1, SIRT3, SIRT5, SIVA1, SKA2, SKA3, SKIDA1, SKP2, SLC11A2, SLC12A2-DT, SLC16A1, SLC16A14, SLC16A1-AS1, SLC16A3, SLC16A5, SLC16A7, SLC18B1, SLC19A1, SLC1A3, SLC20A1, SLC22A4, SLC22A5, SLC23A2, SLC24A1, SLC25A1, SLC25A10, SLC25A11, SLC25A12, SLC25A18, SLC25A19, SLC25A21-AS1, SLC25A23, SLC25A26, SLC25A27, SLC25A3, SLC25A39, SLC26A2, SLC26A6, SLC27A2, SLC27A3, SLC29A1, SLC29A2, SLC30A5, SLC30A6, SLC30A9, SLC33A2, SLC35A4, SLC35B2, SLC35F6, SLC35H1, SLC36A4, SLC37A2, SLC37A4, SLC38A2, SLC39A14, SLC39A4, SLC39A6, SLC39A8, SLC43A3, SLC44A1, SLC45A1, SLC46A1, SLC5A6, SLC60A2, SLC61A1, SLC68A1, SLC6A15, SLC7A5 (PMID 38568856)
- SLC8B1, NHERF2, SLC9B2, SLCO2A1, SLFN13, SLIRP, SLITRK6, SLX4IP, SMAD1, SMAP2, SMARCA1, SMARCAL1, SMARCD2, SMARCD3, SMG8, SMIM1, SMIM12, TZMP1, SMKR1, SMPDL3B, SMUG1, SNAPIN, SNCG, SNED1, SNHG16, SNHG26, SNHG3, SNHG4, SNN, SNRNP25, SNRPD1, SNRPD2, SNRPE, SNRPF, SNRPGP15, SNRPN, SNU13, SNUPN, SNX17, SNX27, SOD2, MTCL2, SORBS2, SORD, SPA17, SPAG5, SPARC, SPATC1L, SPC24, SPC25, SPCS1, SPG21, SPIN1, SPIN4, SPINT1, SPINT2, SPR, SPRY2, SPRYD4, SPTLC3, SPTSSA, SQLE, SQOR, SRD5A1, SRD5A3, SRGAP3, SRM, SRPRB, SRPX, SRSF1, SRSF6, SRSF8, SRSF9, SS18, SS18L2, SSBP1, SSH3, SSNA1, SSX2IP, ST14, ST3GAL4, ST3GAL5, ST6GAL1, ST6GALNAC4, ST7-AS1, ST8SIA4, STAC2, STARD13-AS, STARD7, STAT1, STAT2, STAT3, STEAP3, STIM1, STING1, STMN1, STMP1, STN1, STOM, STOML2, STRA6, STRADB, STT3B, STUB1, STX10, SUCLA2, SUCLG2, SUGP2, SULT1A1, SUMF1, SUMO3, SUOX, SUPT16H, SURF2, SUSD1, SUSD2, SUV39H1, SUV39H2, SVEP1, SWSAP1, SYBU, SYCP3, SYNGR2, SYNJ2BP, SYPL1, SYT8, SYTL1, TAB1, TACC3, TAF10, TAMM41, TANGO6, TAPBP, TAPBPL, TARBP2, TARDBP, TARS2, TASOR, TATDN2, TATDN3, TAFAZZIN, TBC1D1, TBC1D14, TBC1D8, TBCC, TBCD, TBL2, FASTKD4, TCEA2, TCF19 (PMID 38568856)
- TCFL5, TCTN2, TCTN3, TDRP, TEAD2, TEDC2, TEX264, TFAM, TFAP2C, TFB1M, TFCP2L1, TFDP1, TFPI, TFRC, TGFB2, TGFBR2, TGFBRAP1, TGIF2, TGM1, TGM2, THAP11, THAP4, THAP7, THEM6, THNSL1, THOC3, THRA, THYN1, TIA1, TIGD2, TIMM10, TIMM13, TIMM17B, TIMM23B, TIMM50, TIMM8B, TIPARP-AS1, TIPIN, TK1, TK2, TKFC, TLCD1, TLCD3A, TM2D3, TM7SF2, TM7SF3, TM9SF4, TMA7, TMCO6, TMEM102, TMEM106B, TMEM106C, TMEM107, TMEM109, TMEM121, TMEM123, TMEM127, TMEM129, TMEM131L, TMEM134, TMEM138, TMEM141, TMEM143, TMEM147, TMEM147-AS1, TMEM14A, TMEM14B, TMEM150A, TMEM160, TMEM161A, TMEM165, TMEM177, TMEM179B, TMEM181, TMEM185B, TMEM187, PEDS1, FAABTP, TMEM198, TMEM203, TMEM205, TMEM218, TMEM219, TMEM223, TMEM230, TMEM250, TMEM256, TMEM33, TMEM43, TMEM64, TMEM67, TMEM79, TMEM9, TMEM97, TMPO, TMPRSS3, TMTC4, TMUB2, TMX1, TMX2, TMX4, TNFAIP2, TIPE1, TIPE3, TNFRSF10B, TNFRSF14, TNFRSF1A, TNFSF13, TNFSF14, TNIP1, TNNI2, TNRC6B, TNS2, TNS3, TNS4, TOE1, TOMM20, TOMM22, TOMM40, TOMM40L, TOMM5, TOP2A, TOR1A, TOR1AIP1, TOR1AIP2, TOR3A, TP53, TP53RK, TP53TG1, TPCN1, TPD52L1, TPI1, TPP2, TPRA1, TPX2, TRA2B, TRABD2A, TRAFD1, TRAM1L1, TRAM2-AS1, TRAP1, TRAPPC1, TRAPPC12-AS1, TRAPPC2L, TRAPPC4, TRAPPC9, TRERF1, TRIAP1, TRIB2, TRIM14 (PMID 38568856)
- TRIM22, TRIM27, TRIM32, TRIM47, TRIM59, TRIM65, TRIM7, TRIOBP, TRIP6, TRMT1, TRMT1L, TRMT5, TRMT9B, TRMU, MT-TL1, MT-TN, TROAP, TRPT1, TRUB2, TSC22D1, TSC22D3, TSEN54, TSHZ2, TSKU, TSPAN1, TSPAN14, TSPAN15, TSPAN18, TSPAN3, TSPAN4, TSPAN6, TSPO, TSPYL1, TSR3, TST, TTC12, TTC13, TTC22, IFT70A, TTC39C, TTF2, TTI1, TTK, TTLL12, TTPAL, TUBA1B, TUBA1C, TUBB, TUBG1, TUBGCP4, TUBGCP5, TUFM, TWIST2, TWNK, TXN2, TXNDC12, TXNIP, TXNL4A, TXNRD3, TYMS, TYSND1, TYW2, UACA, UBA2, UBAC1, UBAP2L, UBE2E1, UBE2G1, UBE2G2, UBE2L6, UBE2M, UBE2T, UBIAD1, UBL4A, UBL7, UBLCP1, UBQLN4, UBR7, UBXN2B, UCHL5, UCK2, UFSP1, UGT8, UMPS, UNC119B, UNC93B1, UNG, UQCC1, UQCC2, UQCC3, UQCR11, UQCRC1, URB2, UROS, USB1, USP10, USP22, USP2-AS1, VAMP8, VANGL1, VAV3, VCAN, VDAC1, VDAC3, VDR, VEGFB, VMA21, VPS13D, VPS16, VPS18, VPS25, VPS26B, VPS33A, VPS52, VPS9D1-AS1, VSIR, VSNL1, VWA5A, WASHC3, WASHC5, WDCP, WDHD1, WDR11, WDR12, WDR18, WDR27, WDR3, DYNC2I2, WDR35, WDR4, WDR46, WDR54, WDR6, WDR73, WDR74, WDR77, WDR82, WDR90, WDR91, WFDC21P, WLS, WRAP53, WRAP73, WTAP, WWC1, XK, XPR1, XRCC6, XXYLT1, XYLT2 (PMID 38568856)
- YARS2, YDJC, YIF1A, ZBED1, ZBED5-AS1, ZBTB16, ZBTB38, ZBTB42, ZBTB45, ZC3H12A, ZC3H4, ZDHHC12, ZDHHC16, ZDHHC3, ZDHHC5, ZDHHC6, ZDHHC7, ZFP36L2, ZFP62, ZHX1, ZKSCAN1, ZMPSTE24, ZMYM1, ZMYM3, ZMYND19, ZNF19, ZNF224, ZNF23, ZNF285, ZNF319, ZNF346, ZNF37BP, ZNF395, ZNF397, ZNF407-AS1, ZNF462, ZNF48, ZNF587B, ZNF589, ZNF599, ZNF655, ZNF672, ZNF687, ZNF691, ZNF692, ZNF7, ZNF704, ZNF76, ZNF783, ZNG1B, ZNHIT2 (PMID 38568856)
- ARG1, CYP7A1, G6PC1 (PMID 32194361)
- SYNE2, TNNT2 (PMID 24211530)
- CCR2 (PMID 19371601)
- NFKB1 (PMID 20385217)

Thiram results in increased expression of mRNA:
- A3GALT2, AAK1, ABAT, ABHD3, ABHD4, ABHD5, ABL2, ABLIM3, ABRACL, ABTB2, ACAN, ACAP2, ACAP3, ACBD3, ACIN1, ACOT9, ACSBG1, ACSL3, ACTB, ACTBP2, ACTG1, ACTN4, ACTR3, ACVR1, ADAM5, ADAMTS1, ADAMTSL5, ADGRG4, ADGRL4, ADGRV1, ADK, ADM, ADM2, ADNP2, ADPRHL1, ADPRM, ADRB2, ADRM1, AEN, AFDN, AFF1, AFF4, AFG3L1P, AFP, AFTPH, AGMO, AGO2, AHCTF1, AHDC1, AHSA1, AIMP1P1, AIRE, AJUBA, AKAP12, AKAP13, AKAP17A, AKAP8L, AKIRIN2, AKR1C1, ALAS1, ALDOC, ALG13, ALG2, ALOX12-AS1, ALOX12P2, ALOXE3, ALPK3, ALPP, ALS2CL, AMH, AMIGO2, AMOTL2, ANGPT4, ANKLE2, ANKRD1, ANKRD11, ANKRD12, ANKRD34C, ANKRD42, ANKRD50, ANKS3, ANO6, ANXA2P2, ANXA3, ANXA5, AP1S2, AP5Z1, APC, APCDD1L, APCDD1L-DT, APOBEC3B, AQP3, ARAP2, ARC, ARF4, ARFGAP1, ARFGAP3, ARFGEF1, ARFGEF3, ARHGAP10, ARHGAP21, ARHGAP23, ARHGAP26, ARHGAP27, ARHGAP29, ARHGEF1, ARHGEF12, ARHGEF18, ARHGEF2, ARHGEF40, ARID3A, ARID3B, ARID4A, ARID4B, ARID5A, ARIH1, ARK2N, ARL10, ARL4C, ARL5B, ARL8A, ARL8B, ARMC5, ARMCX4, ARPC5L, ARRDC3, ARVCF, ASAP1, ASAP2, ASB3, ASGR1, ASH1L-AS1, ASIC3, ASNS, ASPA, ASPSCR1, ASTL, ATAD3B, ATAD3C, ATF4, ATF7IP, ATG101, ATG13, ATG16L1, ATG2A, ATN1, ATP12A, ATP13A3, ATP1B2, ATP2B1 (PMID 38568856)
- ATP2B4, ATP6V0D1, ATP6V1B2, ATP6V1C1, ATP6V1D, ATP6V1G1, ATP6V1H, ATXN1, ATXN1L, ATXN2L, ATXN3, ATXN7, AVL9, AZIN2, AZU1, B3GNT2, B4GALNT1, BACH1, BACH2, BAG3, BAG6, BAHD1, BAIAP2, BAMBI, BASP1, BAZ1A, BBC3, BBIP1, BCAR1, BCAS2, BCL10, BCL2A1, BCL2L11, BCL2L2, BDKRB1, BDP1, BEGAIN, BEND6, BHLHA15, BIK, BIRC2, BLK, BLOC1S2, BLVRB, BLZF1, BMP2, BMP4, BMPR2, BNIP1, BNIP2, BNIP3, BOD1L1, BOLA3P4, BPGM, BRD1, BRD2, BRD4, BRD7P4, BRF2, BRI3, BRPF1, BSDC1, BTAF1, ABTB3, BTG1, BTG2, BTG3, BTK, BTN2A1, BUD23, BUD31, C11orf96, C12orf75, C13orf42, PRMT2IP, HAPSTR1, IL40, C1orf115, C1orf198, C1orf52, C2CD3, C2orf42, C2orf80, C3orf52, RIMOC1, CA2, CA5A, CA8, CAB39, CABYR, CACNA2D2, CACTIN, CACYBP, CADM2, CALM1, CALU, CALY, CAMK2N1, CAMSAP2, CAP1, CAPN15, CAPN8, CAPRIN2, CARD8-AS1, CARS1, CAVIN1, CBFA2T2, CBLB, CBR3, CBX4, CCDC116, CCDC126, CCDC13-AS2, CCDC149, CCDC186, CCDC22, CCDC32, CCDC50, CCDC59, CCDC80, CCDC82, CCDC9, CCDC93, CCDC97, CCKBR, CCL26, CCN1, CCN2, CCNA1, CCNE1, CCNG2, CCNK, CCNL1, CCNT1, CCSER2, CCT4, CD200R1, CD274, CD2AP, CD44, CD55, CD8A, CDC26, CDC34, CDC42BPA, CDC42BPB, CDC42EP1, CDC42SE1, CDC5L, CDCA2 (PMID 38568856)
